Elk1-Srf complex
Rattus norvegicus, CORUM

The authors demonstrate that myocardin and Elk-1 compete for interaction with a common docking site on SRF and that Elk-1 acts as a signal-responsive repressor of smooth muscle gene expression by displacing myocardin from SRF within the context of native chromatin.

Functions: negative regulation of transcription, DNA-templated; smooth muscle tissue development
Purification: anti bait coimmunoprecipitation
Reference: PMID 15014501

Subunits (2):
- Elk1 (ETS transcription factor ELK1): ETS domain-containing protein Elk-1
- Srf (serum response factor): Serum response factor
